Possible Homo sapiens genes, matched automatically to the figure's text: HIF1A, MTOR, ATM

Caption: Redox control of the cellular energy metabolism. In cancer cells the shift of the metabolism into anaerobic glycolysis is mainly mediated by the PI3K/AKT pathway. AKT activates mTOR, which subsequently activates HIF1α resulting in an induction of GLUT1, enzymes of the glycolysis and the mitochondrial PDK, which inhibits the pyruvate flux into the TCA. The AMPK is able to block this mechanism by inhibition of mTOR to conserve energy. Cancer cells exhibit high ROS (H2O2) levels leading to an inhibition of the AMPK and of PTPs, which can inactivate AKT. Even through high H2O2 levels DSBs could occur leading to the activation of ATM accompanied with cell cycle arrest. The interaction of ATM and AMPK might enhance the DNA damage response. In addition H2O2 might inactivate the PKM2 leading to an altered flux of glucose in the pentose phosphate pathway for the generation of reductions equivalents to detoxify ROS. PDK, pyruvate dehydrogenase kinase; PKM2, pyruvate kinase M2; TCA, tricarboxylic acid.
Paper: Hydrogen peroxide – production, fate and role in redox signaling of tumor cells. Claudia Lennicke, et al. Cell Commun Signal. 2015;13:39. PMC4570748, Fig. 7
Pathway figure: Redox control of the cellular energy metabolism
